Left side:
- avenacoside A: CHEBI:2937; formula C51H82O23, charge 0; SMILES C[C@@H]1O[C@@H](O[C@H]2[C@H](O[C@H]3CC[C@@]4(C)C(=CC[C@H]5[C@@H]6C[C@@H]7O[C@]8(CC[C@@](C)(CO[C@@H]9O[C@H](CO)[C@@H](O)[C@H](O)[C@H]9O)O8)[C@@H](C)[C@@H]7[C@@]6(C)CC[C@@H]54)C3)O[C@H](CO)[C@@H](O[C@@H]3O[C@H](CO)[C@@H](O)[C@H](O)[C@H]3O)[C@@H]2O)[C@H](O)[C@H](O)[C@H]1O
- H2O [water]: CHEBI:15377; formula H2O, charge 0; SMILES O
Right side:
- 26-desgluco-avenacoside A [26-desglucoavenacoside A]: CHEBI:75932; formula C45H72O18, charge 0; SMILES C[C@@H]1O[C@@H](O[C@H]2[C@H](O[C@H]3CC[C@@]4(C)C(=CC[C@H]5[C@@H]6C[C@@H]7O[C@]8(CC[C@@](C)(CO)O8)[C@@H](C)[C@@H]7[C@@]6(C)CC[C@@H]54)C3)O[C@H](CO)[C@@H](O[C@@H]3O[C@H](CO)[C@@H](O)[C@H](O)[C@H]3O)[C@@H]2O)[C@H](O)[C@H](O)[C@H]1O
- D-glucose [D-glucopyranose]: CHEBI:4167; formula C6H12O6, charge 0; SMILES OC[C@H]1OC(O)[C@H](O)[C@@H](O)[C@@H]1O
Reaction SMILES (left to right): [H][C@@]12C/C=C3/C[C@@H](O[C@@H]4O[C@H](CO)[C@@H](O[C@@H]5O[C@H](CO)[C@@H](O)[C@H](O)[C@H]5O)[C@H](O)[C@H]4O[C@@H]4O[C@@H](C)[C@H](O)[C@@H](O)[C@H]4O)CC[C@]3(C)[C@@]1([H])CC[C@@]1(C)[C@@]2([H])C[C@]2([H])O[C@]3(CC[C@@](C)(CO[C@@H]4O[C@H](CO)[C@@H](O)[C@H](O)[C@H]4O)O3)[C@@H](C)[C@]12[H].[H]O[H]>>[H][C@@]12C/C=C3/C[C@@H](O[C@@H]4O[C@H](CO)[C@@H](O[C@@H]5O[C@H](CO)[C@@H](O)[C@H](O)[C@H]5O)[C@H](O)[C@H]4O[C@@H]4O[C@@H](C)[C@H](O)[C@@H](O)[C@H]4O)CC[C@]3(C)[C@@]1([H])CC[C@@]1(C)[C@@]2([H])C[C@]2([H])O[C@]3(CC[C@@](C)(CO)O3)[C@@H](C)[C@]12[H].OC[C@H]1OC(O)[C@H](O)[C@@H](O)[C@@H]1O
Status: approved, chemically balanced.

Literature: PMID:8013661, PMID:8000004

These participants make up RHEA:12468: avenacoside A + H2O = 26-desgluco-avenacoside A + D-glucose
Cross-references: MetaCyc RXN-14980
